Organism: Arabidopsis thaliana
Source: GreenCells
Tissue: floral abscission zone

Published markers (5):
- ATML1 (Homeobox-leucine zipper family protein / lipid-binding START domain-containing protein): ATML1; https://doi.org/10.1101/2022.07.14.500021
- HTH (Glucose-methanol-choline (GMC) oxidoreductase family protein): EDA17; https://doi.org/10.1101/2022.07.14.500021
- KCS10 (3-ketoacyl-CoA synthase 10): FIDDLEHEAD; https://doi.org/10.1101/2022.07.14.500021
- PDF1 (protodermal factor 1): PDF1; https://doi.org/10.1101/2022.07.14.500021
- PEL3 (HXXXD-type acyl-transferase family protein): DCR; https://doi.org/10.1101/2022.07.14.500021

Cell type: Epidermis, floral abscission zone
